Pathway figure: Targeting ezrin (EZR) signaling to inhibit leukemic cell growth and invasiveness
Paper: New molecular targets in acute leukemias: cytoskeletal regulatory proteins. João Agostinho Machado-Neto, et al. Biochem Soc Trans. 2025 Oct;NA(NA). PMC12599255, F2

Caption: In leukemia cells, EZR expression is significantly elevated, driving cell cycle progression, clonogenic potential, survival, adhesion, and invasion. In its phosphorylated (P) form, EZR associates with membrane proteins, including transmembrane receptors, facilitating the linkage between F-actin (actin filaments) and the cell membrane, thereby promoting cytoskeletal reorganization. EZR also interacts with a variety of transmembrane receptors, such as growth factor and cytokine receptors, activating multiple downstream signaling pathways. Key pathways activated by EZR include the PI3K/AKT/mTOR pathway, which supports protein synthesis and cell proliferation, and the Rho GTPase pathway, which regulates migration, invasion, and actin polymerization. Pharmacological inhibitors targeting EZR, such as NSC305787 and NSC668394, have been developed. These inhibitors bind directly to EZR, blocking its phosphorylation and thereby impairing its function and downstream effects
